Involvement of miR-221/222 as downstream effectors of the EGFR-RAS-RAF-MEK pathway in progression of metastatic transformation of breast cancer tumors
MicroRNAs miR-221 and miR-222: a new level of regulation in aggressive breast cancer. Maitri Y Shah, et al. Genome Med. 2011;3(8):56-56. PMC3238182, Figure 1

Involvement of miR-221/222 as downstream effectors of the EGFR-RAS-RAF-MEK pathway in progression of metastatic transformation of breast cancer tumors. EGFR, epidermal growth factor receptor; EMT, epithelial-to-mesenchymal transition; ER, estrogen receptor; ERK, extracellular signal-regulated kinase; FOSL1, FOS-like antigen 1; GRB2, growth factor receptor-bound protein 2; MEK, mitogen-activated protein/extracellular signal-regulated kinase kinase; p27Kip1, cyclin-dependent kinase inhibitor p27Kip1; SOS, Son of sevenless homolog; TRPS1, tricho-rhino-phalangeal syndrome type 1; ZEB, zinc finger E-box-binding homeobox.

Candidate Homo sapiens genes, from OCR of the figure and alias matching: EGF, GRB2, FOSL1, TRPS1, ZEB2, ZEB1, CDH1, EGFR
